One subsystem of OptFlux repository model iCce806, a genome-scale metabolic model of an organism that the file does not name: 8 reactions and 9 genes.

- FAD + Succinate → FADH2 + Fumarate in the cytosol. succinate_dehydrogenase (EC 1.3.99.1), encoded by cce_3244 and cce_0663.
- Fumarate + H2O ⇌ L Malate in the cytosol. fumarase (EC 4.2.1.2), encoded by cce_0396.
- L Malate + NAD+ ⇌ H+ + Nicotinamide adenine dinucleotide reduced + Oxaloacetate in the cytosol. malate_dehydrogenase (EC 1.1.1.37), encoded by cce_1850.
- Acetyl CoA + H2O + Oxaloacetate → Citrate + CoA + H+ in the cytosol. citrate_synthase (EC 4.1.3.7), encoded by cce_1900.
- Citrate ⇌ Isocitrate in the cytosol. aconitase (EC 4.2.1.3), encoded by cce_3280.
- Isocitrate + NADP+ ⇌ 2 Oxoglutarate + CO2 + Nicotinamide adenine dinucleotide phosphate reduced in the cytosol. isocitrate dehydrogenase NADP (EC 1.1.1.42), encoded by cce_3202.
- ATP + CoA + Succinate ⇌ ADP + Phosphate + Succinyl CoA in the cytosol. succinyl CoA synthetase ADP forming (EC 6.2.1.5), encoded by cce_2358 and cce_2357.
- FADH2 + Plastoquinone 9 → FAD + Plastoquinol 9 in the cytosol. Succinate dehydrogenase plastoquinone, no gene assigned.

Genes: cce_3280, cce_1900, cce_0396, cce_3202, cce_1850, cce_3244, cce_0663, cce_2358, cce_2357

Subsystem: Citrate Cycle TCA